# Terbutaline Drug Metabolism Action Pathway (SMP0143306, PW144974)

Organism: Homo sapiens
Category: Drug Action

## Compounds and other labels in the diagram
Terbutaline